(3E,7Z,10Z,13Z,16Z,19Z)-docosahexaenoyl-CoA = (2E,7Z,10Z,13Z,16Z,19Z)-docosahexaenoyl-CoA
Rhea reaction RHEA:84219

Left side:
- (3E,7Z,10Z,13Z,16Z,19Z)-docosahexaenoyl-CoA [(3E,7Z,10Z,13Z,16Z,19Z)-docosahexaenoyl-CoA(4−)]: CHEBI:84791; formula C43H62N7O17P3S, charge -4; SMILES CC/C=C\C/C=C\C/C=C\C/C=C\C/C=C\CC/C=C/CC(=O)SCCNC(=O)CCNC(=O)[C@H](O)C(C)(C)COP(=O)([O-])OP(=O)([O-])OC[C@H]1O[C@@H](n2cnc3c(N)ncnc32)[C@H](O)[C@@H]1OP(=O)([O-])[O-]
Right side:
- (2E,7Z,10Z,13Z,16Z,19Z)-docosahexaenoyl-CoA [(2E,7Z,10Z,13Z,16Z,19Z)-docosahexaenoyl-CoA(4−)]: CHEBI:76461; formula C43H62N7O17P3S, charge -4; SMILES CC/C=C\C/C=C\C/C=C\C/C=C\C/C=C\CCC/C=C/C(=O)SCCNC(=O)CCNC(=O)[C@H](O)C(C)(C)COP(=O)([O-])OP(=O)([O-])OC[C@H]1O[C@@H](n2cnc3c(N)ncnc32)[C@H](O)[C@@H]1OP(=O)([O-])[O-]
Reaction SMILES (left to right): CC/C=C\C/C=C\C/C=C\C/C=C\C/C=C\CC/C=C/CC(=O)SCCNC(=O)CCNC(=O)[C@H](O)C(C)(C)COP(=O)([O-])OP(=O)([O-])OC[C@H]1O[C@@H](N2C=NC3=C2N=CN=C3N)[C@H](O)[C@@H]1OP(=O)([O-])[O-]>>CC/C=C\C/C=C\C/C=C\C/C=C\C/C=C\CCC/C=C/C(=O)SCCNC(=O)CCNC(=O)[C@H](O)C(C)(C)COP(=O)([O-])OP(=O)([O-])OC[C@H]1O[C@@H](N2C=NC3=C2N=CN=C3N)[C@H](O)[C@@H]1OP(=O)([O-])[O-]
Status: preliminary, chemically balanced.
Comment: Inferred from experimental evidence in parent RHEA:45228.
Specific form of: a (3E)-enoyl-CoA = a 4-saturated (2E)-enoyl-CoA (RHEA:45228)

Literature: PMID:10760462, PMID:35951481
